Target: DACT2
Organism: Homo sapiens
Identifier: Q5SW24
Protein name: Dapper homolog 2

Regulation collected from pathway and interaction resources:
E2F4 (Transcription factor E2F4) regulates transcription of DACT2 [HTRIdb; PMID 17531812]
NKX2-5 (Homeobox protein Nkx-2.5) represses transcription of DACT2 [TRRUST, DoRothEA confidence D; PMID 19479054]
Binding partners, no direction known: CSNK1D [SPIKE; PMID 21718540]; CSNK1E [SPIKE; PMID 21718540]; DVL1 [SPIKE; PMID 11970895, 16446366]

Intercellular roles and location: intracellular
SignaLink pathways: TGF